Ortholog: mRNA-binding protein PUF3
KEGG ortholog K17944
Symbol: PUF3

Genes in model organisms:
Saccharomyces cerevisiae (budding yeast): PUF3
